Drug: Vesnarinone (JAN/USAN/INN)
KEGG drug D01690
Also called: Arkin Z (TN)

Properties:
Formula: C22H25N3O4
Exact mass: 395.1845
Mol weight: 395.45

Efficacy:
Cardiotonic, Phosphodiesterase inhibitor

Targets:
PDE3

Class:
Cardiovascular agent
DG01703  Cardiotonic
DG01757  Amrinone type cardiotonic
DG01507  Phosphodiesterase III inhibitor
DG01757  Amrinone type cardiotonic

Classification:
Drug groups > Cardiovascular agent > DG01703  Cardiotonic > DG01757  Amrinone type cardiotonic
Drug groups > Cardiovascular agent > DG01507  Phosphodiesterase III inhibitor > DG01757  Amrinone type cardiotonic
Target-based classification of drugs > Enzymes > Hydrolases (EC3) > Phosphodiesterases > PDE3

Cross-references:
CAS: 81840-15-5
PubChem: 7848753
ChEBI: 31237
LigandBox: D01690
J-GLOBAL: J22.952K
